Glyphosate
Sphaerechinus granularis, Comparative Toxicogenomics Database, MeSH D000097797

Glyphosate affects the expression of protein:
- CCNB1 (PMID 15375296)

Glyphosate affects the phosphorylation of protein:
- CDK1 (PMID 15375296)

Effects on cell and tissue processes:
- Glyphosate results in increased DNA damage checkpoint signaling, in Embryo, Nonmammalian (PMID 15375296)
- Glyphosate results in decreased hatching, in Embryo, Nonmammalian (PMID 15694458)
- Glyphosate results in increased negative regulation of cell cycle G2/M phase transition, in Embryo, Nonmammalian (PMID 15375296)
- Glyphosate results in decreased regulation of DNA-templated transcription, in Embryo, Nonmammalian (PMID 15694458)
